An integrated view of the metabolic pathway comparison between L
Whole-Genome Sequence of Listeria welshimeri Reveals Common Steps in Genome Reduction with Listeria innocua as Compared to Listeria monocytogenes  . Torsten Hain, et al. J Bacteriol. 2006 Nov;188(21):7405-7415. PMC1636279, F7

An integrated view of the metabolic pathway comparison between L. monocytogenes EGD-e, L. innocua, and L. welshimeri. The map illustrates biochemical pathways for main energy productions, such as glycolysis, starch metabolism, pentose phosphate pathway, and tricarboxylic acid cycle, which are necessary to maintain the survival of the strains. Several amino acid pathways and nucleic acid metabolism are involved as well (pathway names are colored blue). The lipid and fatty acid pathways are omitted since they are incompletely present. Closed red arrowheads describe the corresponding enzymes/reactions absent in L. welshimeri; however, they exist in both L. monocytogenes and L. innocua, whereas open red arrowheads show the enzymes/functions specifically present in L. monocytogenes. Closed blue arrowheads indicate the reactions present in only L. welshimeri, not L. monocytogenes or L. innocua. The gray line means the reaction is believed to occur spontaneously. Each gene product with a predicted function in ion or solute transport is illustrated in the figure. Proteins are grouped by substrate specificity, with transporters for cations (green), anions (pink), carbohydrates and organic acids (orange), and amino acids and peptides (blue). Ion-coupled permeases are represented by ovals, while ABC transport systems are shown as ovals. This construction is concluded from the latest annotation data (NCBI) (C. Liang, unpublished data). The functional orthologs in silico are defined using a threshold of 50% identity and 75 to 125% alignment coverage rate. The resulting strain-specific genes were inspected using InterPro and ExPASy protein domain analysis platforms. AICAR, 5-amino-1-(5-phospho-d-ribosyl)imidazole-4-carboxamide; E4P, erythrose-4-phosphate; DHF, dihydrofolate; G-1-P, glucose-1-phosphate; Dahp, 3-deoxy-d-arabino-heptulosonate-7-phosphate; F-6-P, fructose-6-phosphate; G-6-P, glucose-6-phosphate; GAP, glyceraldehyde-3-phosphate; OAA, oxaloacetate; 6PGluco, 6-phosphogluconate; PRPP, 5-phosphoribosyl 1-pyrophosphate; R5P, ribose-5-phosphate; Ru5P, ribulose-5-phosphate; S7P, sedaheptulose-7-phosphate; TCA, tricarboxylic acid; TCOylcine, 3α,7α,12α-trihydroxy-5β-cholan-24-oylglycine; X5P, xylulose-5-phosphate; The enzymes encoded by the indicated genes are as follows: lwe0243, xylose isomerase; lwe0244, glycerol kinase; lmo1081, glucose-1-phosphate thymidyl transferase; lmo1082, dTDP-sugar epimerase; lmo1083, dTDP-d-glucose 4,6-dehydratase; lmo1084, DTDP-l-rhamnose synthetase; lmo2023, l-aspartate oxidase; lmo2067, conjugated bile acid hydrolase; lmo2143, mannose-6-phosphate isomerase; and lmo2848, l-rhamnose isomerase.
